D-Arabitol
KEGG compound C01904
Also called: D-Arabinitol; D-Arabinol; D-Lyxitol

Properties
* Formula: C5H12O5
* Exact mass: 152.0685
* Mol weight: 152.15

Reactions
* D-Arabitol + NAD+ <=> D-Xylulose + NADH + H+ (R05604, EC 1.1.1.11)
* D-Arabitol + NAD+ <=> D-Ribulose + NADH + H+ (R07134, EC 1.1.1.250)
* D-Arabitol + NADP+ <=> D-Xylulose + NADPH + H+ (R07143, EC 1.1.1.287)
* D-Arabitol + NADP+ <=> D-Ribulose + NADPH + H+ (R07144, EC 1.1.1.287)

Pathways
* Pentose and glucuronate interconversions (map00040)
* Metabolic pathways (map01100)

Cross-references
* CAS: 488-82-4
* PubChem: 5013
* KNApSAcK: C00001156
* NIKKAJI: J12.591A
